Pathway figure: Multi-Omics Reveals Different Strategies in the Immune and Metabolic Systems of High-Yielding Strains of Laying Hens
Paper: Multi-Omics Reveals Different Strategies in the Immune and Metabolic Systems of High-Yielding Strains of Laying Hens. Muhammad Arsalan Iqbal, et al. Front Genet. 2022;13:858232. PMC9010826, F8

Caption: Correlation network analysis of selected features for miRNAs, immune cells, and microbes, and KEGG pathway enrichment analysis of these miRNAs and their negatively correlated DE target transcripts. (A) KEGG pathway enrichment analysis of bio-signature miRNAs and their negatively correlated DE target genes (p ≤ 0.05). The pie charts indicate the proportion of the DE gene’s contribution to KEGG pathways. The blue ellipse showed that mRNAs were downregulated in LB and upregulated in LSL, while the red ellipse showed the opposite. The green symbol depicts miRNAs downregulated in LB and upregulated in LSL, whereas the red symbol indicates those upregulated in LB and downregulated in LSL. (B) Correlation network derived from Pearson correlations calculated between bio-signatures of miRNAs, immune cells, and microbes (FDR ≤ 5%). Circular shape showed immune cells linked to LB (orange) or LSL (pink). Likewise, the sky blue triangle indicated microbial taxa linked with LB, while the yellow triangle showed microbial taxa associated with LSL. The red and green connections indicated the positive and negative correlation, respectively.
